Mir34a PMID:25043055
Organism: Mus musculus
Type: Gene Ontology causal activity model

Activities in causal order:
1. activity of Mir34a [direct assay: PMID 25043055]
   is causally upstream of or within, negative effect (-) bone resorption [direct assay: PMID 25043055]

2. activity of Mir34a [direct assay, mutant phenotype: PMID 25043055]
   is causally upstream of or within step 3 (miRNA-mediated post-transcriptional gene silencing) [direct assay, mutant phenotype: PMID 25043055]

3. miRNA-mediated post-transcriptional gene silencing
   input: Tgif2 [PMID 25043055]

4. activity of Mir34a [direct assay: PMID 25043055]
   is causally upstream of or within, negative effect (-) osteoclast development [direct assay: PMID 25043055]

5. activity of Mir34a [direct assay: PMID 25043055]
   is causally upstream of or within, positive effect (+) bone growth [direct assay: PMID 25043055]
Other statements:
- Mir34a
- bone growth
- bone resorption
- molecular_function
- osteoclast development

Gene products: Mir34a, Tgif2